Hyaluronidase (Ovine) (USP)
KEGG drug D04455
Also called: HYO 6A; Vitrase (TN)

Properties:
  Type: Peptide
  Sequence: LDFRAPPLIS NTSFLWAWNA PAERCVKIFK LPPDLRLFSV KGSPQKSATG QFITLFYADR LGYYPHIDEK TGNTVYGGIP QLGNLKNHLE KAKKDIAYYI PNDSVGLAVI DWENWRPTWA RNWKPKDVYR DESVELVLQK NPQLSFPEAS KIAKVDFETA GKSFMQETLK LGKLLRPNHL WGYYLFPDCY NHNYNQPTYN GNCSDLEKRR NDDLDWLWKE STALFPSVYL NIKLKSTPKA AFYVRNRVQE AIRLSKIASV ESPLPVFVYH RPVFTDGSST YLSQGDLVNS VGEIVALGAS GIIMWGSLNL SLTMQSCMNL GNYLNTTLNP YIINVTLAAK MCSQVLCHDE GVCTRKQWNS SDYLHLNPMN FAIQTGKGGK YTVPGKVTLE DLQTFSDKFY CSCYANINCK KRVDIKNVHS VNVCMAEDIC IEGPVKLQPS DHSSSQNEAS TTTVSSISPS TTATTVSPCT PEKQSPECLK VRCLEAIANV TQTGCQGVKW KNTSSQSSIQ NIKNQTTY

Efficacy:
  Adjuvant (spreading)

Classification:
  Anatomical Therapeutic Chemical (ATC) classification > B BLOOD AND BLOOD FORMING ORGANS > B06 OTHER HEMATOLOGICAL AGENTS > B06A OTHER HEMATOLOGICAL AGENTS > B06AA Enzymes > B06AA03 Hyaluronidase
  New drug approvals in the USA [br08319.html] > New molecular entities and new therapeutic biological products
  New drug approvals in the USA, Europe and Japan [br08328.html] > Approval dates by FDA, EMA and PMDA

Comment:
  Hyaluronidase [EC:3.2.1.35]
  ATC code: B06AA03
  Chemical structure group: DG00190
  Product (DG00190): D04456<US> D06604<US>

Cross-references:
  CAS: 488712-31-8
  PubChem: 47206320
